YNCN0010C (SGD:S000006745)
Organism: Saccharomyces cerevisiae S288C
Type: Gene Ontology causal activity model

Annotated activities:
- YNCN0010C acts in translational elongation [curator inference: PMID 9023104]
- YNCN0010C has triplet codon-amino acid adaptor activity [match to sequence model: PMID 9023104]
Other statements:
- YNCN0010C (located in cytosol) [curator inference: PMID 9023104]